Disease: FMD
Species: Homo sapiens
Database: PhosphoSitePlus disease-associated sites

Proteins with increased modification (1):
- FLNA (filamin A): S2152-p increased; PMID 28348077
